probable amino acid permease (PA4981)

Organism: Pseudomonas aeruginosa PAO1
Location: Cytoplasmic Membrane
General function: amino acid transmembrane transport, transmembrane transport, transport, amino acid transport
Specific function: amino acid transmembrane transporter activity

Gene Ontology:
Component: membrane; integral component of membrane
Function: amino acid transmembrane transporter activity
Process: amino acid transmembrane transport; transmembrane transport; transport; amino acid transport